MNXR158943: Hyocholic acid ABC bile acid transporter

Reaction: Hyocholic acid [side 1] + H(+) [side 2] + ADP [side 2] + phosphate [side 2] = Hyocholic acid [side 2] + ATP [side 2] + H2O [side 2]
Mass and charge balanced. Transport between compartments.
Compounds:
- Hyocholic acid (MNXM1093214; biggM:hyochol)
- H(+) (MNXM1; mnx:PROTON), H, charge 1, SMILES [H+]
- ADP (MNXM40333; chebi:456216), C10H12N5O10P2, charge -3, SMILES NC1=NC=NC2=C1N=CN2[C@@H]1O[C@H](COP(=O)([O-])OP(=O)([O-])[O-])[C@@H](O)[C@H]1O
- phosphate (MNXM9; chebi:43474), HO4P, charge -2, SMILES [H]OP(=O)([O-])[O-]
- ATP (MNXM3; chebi:30616), C10H12N5O13P3, charge -4, SMILES NC1=NC=NC2=C1N=CN2[C@@H]1O[C@H](COP(=O)([O-])OP(=O)([O-])OP(=O)([O-])[O-])[C@@H](O)[C@H]1O
- H2O (WATER; mnx:WATER), H2O, charge 0, SMILES [H]O[H]

The same reaction in each source database:
- BiGG HYOCHOLabc (Hyocholic acid ABC bile acid transporter): ADP C10H12N5O10P2 [cytosol] + H+ [cytosol] + Phosphate [cytosol] + Hyocholic acid; gamma-Muricholate [extracellular] = ATP C10H12N5O13P3 [cytosol] + H2O H2O [cytosol] + Hyocholic acid; gamma-Muricholate [cytosol]
